Possible Homo sapiens genes, matched automatically to the figure's text: PTS, TKT, IGL

Caption: (A) Schematic overview of metabolic reactions in recombinant indole producing C. glutamicum. Single reactions are shown as continuous arrows, while dashed arrows indicate multiple reactions. Genes depicted in green indicate genome-based overexpression unless indicated by #, which indicates vector-based expression. Gene deletions are visualized in gray. PTS, phosphotransferase system; IolT1, myo-inositol facilitator; iolR, IolT1 transcriptional regulator; glk, glucokinase; ppgk, polyphosphate glucokinase; PPP, pentose phosphate pathway; tkt, transketolase; E4P, erythrose-4-phosphate; PEP, phosphoenolpyruvate; ppc, PEP carboxylase; ldhA, lactate dehydrogenase; TCA, tricarboxylic acid; DAHP, 3-deoxy-d-arabinoheptulosonate-7-phosphate; aroF, DAHP synthase; aroGEcD146N, feedback-resistant DAHP synthase from E. coli; csm, chorismate mutase, trpEEcS40F, feedback-resistant anthranilate synthase from E. coli; trpECgS38R, feedback-resistant anthranilate synthase from C. glutamicum; trpG, anthranilate synthase component I; l-Gln, l-glutamine; l-Glu, l-glutamate; glnA, glutamine synthetase I; yggB, MscS-type mechanosensitive channel; trpD, anthranilate phosphoribosyltransferase; trpDEc, TrpD from E. coli; trpFC, N-(5′-phosphoribosyl)anthranilate isomerase; IGP, indole-3-glycerol phosphate; trpBA, tryptophan synthase; IGL, IGP lyase; trpA, tryptophan synthase α-subunit. (B) Scheme of the IGP lyase reaction. In a retroaldol cleavage reaction, IGP is converted to glyceraldehyde-3-phosphate (G3P) and indole.
Paper: Fermentative Indole Production via Bacterial Tryptophan Synthase Alpha Subunit and Plant Indole-3-Glycerol Phosphate Lyase Enzymes. Lenny Ferrer, et al. J Agric Food Chem. 2022 May 11;70(18):5634-5645. PMC9100643, F3
Pathway figure: Fermentative Indole Production via Bacterial Tryptophan Synthase Alpha Subunit and Plant Indole-3-Glycerol Phosphate Lyase Enzymes
